SynGO synapse annotation of Shank3
GO-CAM causal activity model. Organism: Mus musculus.
Rationale: Figure 5, Excitatory synapses in striatal neurons are impaired. Literal: "we characterized the intrinsic excitability of MSNs by measuring spike frequency in response to depolarizing steps of current injection. Delta4-22-/- MSNs showed enhanced excitability, compared with Delta4-22+/- and Delta4-22+/+ neurons (Fig. 5a), while no genotype difference was observed for resting membrane potential (Fig. 5b). Delta4-22-/- mice displayed a marked reduction in the frequency of spontaneous excitatory postsynaptic currents (sEPSCs) (Fig. 5c,d), consistent with decreased spine density and number of glutamatergic synapses on MSNs in these mice. In contrast, the mean sEPSC amplitude was not affected by Shank3 deficiency (Fig. 5e,f). We used high-frequency stimulation (HFS)-induced long-term depression (LTD) to probe synaptic plasticity. LTD was significantly reduced in Delta4-22-/- mice, compared with the Delta4-22+/+ and Delta4-22+/- mice (Fig. 5g). These results indicate that multiple aspects of synaptic function are impaired in Delta4-22-/- striatal neurons." "Golgi staining revealed that spine density in the striatum of Delta4-22-/+ mice was reduced, but not in the hippocampus (Fig. 5h,i). Electron microscopic examination showed that the postsynaptic density (PSD) was significantly shorter and thinner in striatal synapses of Delta4-22-/- compared with Delta4-22+/+ mice (Fig. 5j-l). There was a similar trend for smaller PSD structures in hippocampal and cortical synapses (data not shown for cortical synapses)." Figure 6 and Supplementary Figure 6b-g, the mGluR5-Homer scaffolds complex is altered in striatal medium spiny neurons (MSNs). Literal: "we examined synaptic proteins in PSD fractions from Delta4-22 striata and hippocampi (Supplementary Fig. 6b). Pan-SAPAP and SAPAP3 levels were decreased only in striatum, while GluN2A was reduced only in hippocampus (Supplementary Fig. 6b). The most prominent changes in Delta4-22-/- mice were for the Homer family proteins (Fig. 6a-c). Homer1b/c was markedly decreased (18% of +/+) in striatum and mildly reduced in hippocampus (77% of +/+) relative to Delta4-22+/+ mice. There was no significant change for Homer1a in either brain region. In the Delta4-22-/- mice, Homer2 was significantly decreased in both brain areas (48% of +/+ in striatum; and 78% of +/+ in hippocampus). Homer3 (the least abundant isoform) was undetectable in striatum, but was reduced in the Delta4-22-/- hippocampus (20% of +/+). Unexpectedly, we found that mGluR5 was substantially increased in striatum (165% of +/+), but not in Delta4-22-/- hippocampus. These results indicate region-specific alterations in PSD proteins in Delta4-22-/- brains, especially in the striatum." "The mRNA levels for Homer1a and Homer1b/c in Delta4-22-/- striatum and hippocampus were similar to +/+ controls (Fig. 6d). Although total Homer1b/c protein was slightly decreased in Delta4-22-/- striatum (Fig. 6e,f), this is unlikely to explain the drastic reduction of Homer1b/c in the PSD. Sub-fractionation studies revealed a marked increase of Homer1b/c in the cytosolic fraction from Delta4-22-/- striatum (379% of +/+), while that in the hippocampus was similar to controls (Fig. 6g,h). In contrast, striatal cytosolic mGluR5 was decreased (70% of +/+), with no genotype differences in the hippocampus (Fig. 6i). Homer1b/c was also examined in Delta4-9 mice. The decreased expression of Homer1b/c in the PSD and the cytosolic accumulation of this protein in Delta4-9-/- striatum were less prominent than in Delta4-22-/- mice (Supplementary Fig. 6c,d,f,h). The increase in cytosolic Homer1b/c in Delta4-22-/- striatum was confirmed by Homer1b/c immunostaining of striatal neurons (Fig. 6j). Similar changes were observed in the NAC but not in the hippocampus or neocortex (Supplementary Fig. 6e,g). Conversely, the co-localization of Homer1b/c with the presynaptic marker Bassoon was significantly decreased in Delta4-22-/- striatum, consistent with decreased Homer1b/c in the PSD (Fig. 6k,l). Homer 1b/c immunostaining completely overlapped with the neuronal marker NeuN (Supplementary Fig. 7g), but only partially overlapped in dopamine D1 receptor (D1R) labeled neurons (defined by D1-td-Tomato) (Supplementary Fig. 7h). Since the striatum is composed primarily of MSNs containing either D1Rs or D2Rs, our findings suggest that mGluR5-Homer scaffolds are likely altered in both D1R- and D2R-positive MSNs." Figure 7 Supplementary Fig. 7a-f, mGlu5 signaling is altered in striatal medium spiny neurons (MSNs) Literal: "To corroborate the increased mGluR5 in striatal PSDs, we immune-stained for mGluR5 and PSD-95 in striatal slices. Co-localization studies revealed their increased association in Delta4-22-/- mice (Fig. 7a,b), supporting the biochemical evidence for elevated mGluR5 in synapses. Using an antibody recognizing the extracellular domain of mGluR5, we found that that surface mGluR5s were unchanged in cortical-striatal neuronal co-cultures (Supplementary Fig. 7a-d). However, the ratio of surface to intracellular mGluR5 was reduced in Delta4-22-/- MSN dendrites but not in soma (Fig. 7c-e), suggesting a selectively increased intracellular pool of mGluR5. The aforementioned mislocalization of Homer1b/c and mGluR5 likely causes disruption of the mGluR5-Homer scaffold, and this is supported by the reduced interaction of Homer1b/c and mGluR5 in Delta4-22-/- striatum (Fig. 7f). To further test if mGluR5-mediated signalling was altered, we examined the phosphorylation state of several kinases in the mGluR5-mediated pathway from Delta4-22-/- striatal and hippocampal slices. (Fig. 7g). Under the baseline condition, levels of p-ERK1/2 and p-S6K were significantly elevated in Delta4-22-/- striatum, but not in hippocampus (Fig. 7h,i). Activation of mGluR5 with the selective group I metabotropic agonist (S)-3,5-dihydroxyphenylglycine (DHPG) enhanced levels of p-ERK1/2 and p-S6K in the striatum in both genotypes. However, the DHPG-induced increase (fold change) of ERK1/2 and S6K phosphorylation was less apparent in Delta4-22-/- striatum (Fig. 7k,l), suggesting a weaker ligand-dependent response for mGluR5. By contrast, there was no genotype difference in p-mTOR level in Delta4-22 striatum and hippocampus before or after DHPG treatment (Fig. 7j,m). Since mGluR5 signalling regulates protein synthesis in hippocampus, we also evaluated protein synthesis in Delta4-22-/- striatum. No genotype difference was observed (Supplementary Fig. 7e,f), though cell type-specific changes cannot be excluded. These results suggest that mGluR5 function may be enhanced at baseline, but the ligand-dependent response of mGluR5 is attenuated in the De4-22-/- striatum.". Experimental description: Knock out mouse for Shank3 was used: Literal from supplementary M&M (Fig. 1a and Supplementary Fig. 1b): "Generation of Shank3 Mice with Deletion of Exons 4-22 (Δe4-22) The targeting constructs were prepared using a previously described recombineering method 14.The 129/SvEv BAC clone (bMQ457K21) covering the Shank3 gene was first identified in silico using the Ensembl mouse genome browser (www.ensembl. org) and the clone was obtained from Geneservice Ltd, UK15. Shank3Δe4-22 mice were generated by a two-step targeting strategy using the Cre-loxP system. The first (5') construct inserted the loxP1 and loxP2 sites flanking exons 4-9 with a neomycin cassette. The second (3') construct inserted the loxP3 at a 3' site 5 kb-downstream of exon 22 with a puromycin cassette (Fig. 1a and Supplementary Fig. 1b)."

Annotated activities:
1. activity of Shank3 [cell fractionation, confocal microscopy, electrophysiology assay, knockout, qualitative western immunoblotting: PMID 27161151]
   part of: modulation of chemical synaptic transmission (occurs in glutamatergic synapse (part of striatum)) [PMID 27161151]

Gene products: Shank3